Relations of Homo sapiens KCNH6 in Comparative Toxicogenomics Database, through Pathway Commons
This database curates links between chemicals and genes. Its gene-to-gene pairs are inferred by rule, often only because both genes are linked to the same chemical, so the cited papers may not show a direct effect.

KCNH6 is affected by 2-palmitoylglycerol [PMID 37199045]; 8-Br-cAMP [PMID 22079614]; Aflatoxin B2 alpha [PMID 30157460]; CGP 52608 [PMID 28238834]; Copper [PMID 20931265]; N-methyl-4-phenylpyridinium [PMID 24810058]; aflatoxin B1 [PMID 27153756, 30157460]; benzo[a]pyrene [PMID 30157460, 32234424]; calcitriol [PMID 21592394]; chloropicrin [PMID 26352163, 28476498]; ethylparaben [PMID 37690743]; paracetamol [PMID 26690555]; testosterone [PMID 21592394]; thiosemicarbazone [PMID 20931265].
KCNH6 is in a complex with RORA.